# Propofol Metabolism (SMP0125095, PW126631)

Organism: Homo sapiens
Category: Metabolite Pathway / Metabolic

## Description
Propofol is injected intravenously where 95-99% of the drug is bound to serum albumin and hemoglobin. 1-5% of it goes to the brain and skeletal muscles to preform its mechanism of action. The rest travels to the liver where it is transported a liver transporter like OCT1 into the liver. In the endoplasmic reticulum membrane of the liver, Propofol is metabolized by Cytochrome P450 2C9 or Cytochrome P450 2B6 to make the active metabolite 4-Hydroxypropofol. 4-Hydroxypropofol has a third of the hypnotic ability of Propofol. 4-Hydroxypropofol is further metabolized by UDP-glucuronosyltransferase 1-8, UDP-glucuronosyltransferase 1-9 to make the metabolite 1-Quinol glucuronide. 4-Hydroxypropofol can also be metabolized by an unknown enzyme to make the metabolite 4-Quinol sulfate. There is also a possibility that 4-Hydroxypropofol does not metabolize into further metabolites and remains as is. Propofol also metabolizes into the metabolite Propofol glucuronide with the enzyme UDP-glucuronosyltransferase 1-8 or the enzyme UDP-glucuronosyltransferase 1-9. This further is metabolized into the metabolite 1-Quinol glucuronide with an unknown enzyme. All of these metabolites are transported back into the blood via a liver transporter such as MRP3. Here they travel to the kidney where they undergo renal excretion. 4-Hydroypropofol as an active metabolite can have similar effects on the brain as propofol.

## Proteins
Solute carrier family 22 member 1 (SLC22A1, O15245); Canalicular multispecific organic anion transporter 2 (ABCC3, O15438); Cytochrome P450 2B6 (CYP2B6, P20813); UDP-glucuronosyltransferase 1-8 (UGT1A8, Q9HAW9); UDP-glucuronosyltransferase 1-9 (UGT1A9, O60656); Serum albumin (ALB, P02768)

## Compounds and other labels in the diagram
4-Hydroxypropofol; Glucuronide; Hydrogen Ion; NADP; NADPH; Oxygen; Propofol; Sulfate; Uridine diphosphate glucuronic acid; Water

## References
PMID 10073737, PMID 11470993, PMID 15190123, PMID 2573390, PMID 9535849, PMID 12042666, PMID 11434514, PMID 1910331